Curated chemical-gene interactions, Comparative Toxicogenomics Database
Organism: Pan troglodytes

Interactions in context:
- the compound promotes the reaction [CYP3A4 protein results in increased oxidation of 7-benzyloxy-4-trifluoromethylcoumarin] (PMID 19299527)

Compound: Terfenadine (MeSH D016593)
